Erythropoietin receptor (EPOR, UniProt P19235)

Organism: Homo sapiens

Function
Receptor for erythropoietin. Mediates erythropoietin-induced erythroblast proliferation and differentiation. Upon EPO stimulation, EPOR dimerizes triggering the JAK2/STAT5 signaling cascade. In some cell types, can also activate STAT1 and STAT3. May also activate the LYN tyrosine kinase.

Regulation
[Erythropoietin:Erythropoietin receptor:1-phosphatidylinositol 4,5-bisphosphate phosphodiesterase gamma-1:Tyrosine-protein kinase JAK2:Tyrosine-protein phosphatase non-receptor type 6] activates (+) STAT5A homodimer complex
1-phosphatidylinositol 4,5-bisphosphate phosphodiesterase gamma-1 activates (+) [Erythropoietin:Erythropoietin receptor:1-phosphatidylinositol 4,5-bisphosphate phosphodiesterase gamma-1:Tyrosine-protein kinase JAK2:Tyrosine-protein phosphatase non-receptor type 6]
STAT5A homodimer complex activates (+) [Erythropoietin:Erythropoietin receptor:1-phosphatidylinositol 4,5-bisphosphate phosphodiesterase gamma-1:Tyrosine-protein kinase JAK2:Tyrosine-protein phosphatase non-receptor type 6]
[Erythropoietin:Erythropoietin receptor:1-phosphatidylinositol 4,5-bisphosphate phosphodiesterase gamma-1:Tyrosine-protein kinase JAK2:Tyrosine-protein phosphatase non-receptor type 6] activates (+) SHC-transforming protein 1